# AscG regulon

Organism: Escherichia coli str. K-12 substr. MG1655
Source: RegPrecise 3
Regulator type: Transcription factor
Regulation mode: repressor
Size: 3 genes in 2 operons
Method: comparative genomics reconstruction; positions are relative to the first gene's start codon

Regulated operons:
Operon ascF-ascB
  Sites: TCAGGTGACCGGTTTCACAA at -177 (score 5.1); TTGTGAAACCGGTTTCTTAA at -101 (score 5.8)
  ascF (b2715): PTS system, arbutin-, cellobiose-, and salicin-specific IIBC component (EC 2.7.1.69)
  ascB (b2716): 6-phospho-beta-glucosidase ascB (EC 3.2.1.86)
Operon ascG
  Site: TTAAGAAACCGGTTTCACAA at -175 (score 6.3)
  ascG (b2714): Transcriptional repressor of arbutine, salicine, cellibiose utilization, LacI family

Biological process: Beta-glucosides utilization; Cellobiose utilization
Effector: Cellobiose-6-phosphate; Beta-glucoside-6-phosphate
Regulator family: LacI
Regulator locus tag: b2714
Regulog: AscG - Enterobacteriales
